# IPCEF1
Organism: Homo sapiens
Identifier: Q8WWN9
Protein name: Interactor protein for cytohesin exchange factors 1

Regulation collected from pathway and interaction resources:
Signalling regulators without a cited paper, each activates IPCEF1: EGF, EGFR [Wang]
AR (Androgen receptor) regulates transcription of IPCEF1 [HTRIdb; PMID 20610535]
FOXP3 (Forkhead box protein P3) regulates transcription of IPCEF1 [HTRIdb; PMID 20554955]
Binding partners, no direction known: CYTH1 [HINT, HuRI, IntAct, Lit-BM-17; PMID 12920129, 33961781, 32296183]; CYTH2 [HINT, HPRD, IntAct, Lit-BM-17, Wang; PMID 12920129, 33961781, 32296183]; CYTH3 [HINT, HuRI, Lit-BM-17; PMID 12920129, 33961781]; CYTH4 [HINT, IntAct, Lit-BM-17; PMID 12920129, 33961781, 32296183]

Intercellular roles and location: intracellular, plasma membrane